Holo-[acyl-carrier-protein] synthase (acpS, UniProt P24224)

Organism: Escherichia coli K-12
Cofactors: Magnesium
EC: 2.7.8.7
Copies in the complex: 2

Function
Involved in magnesium ion binding. Transfers the 4'-phosphopantetheine moiety from coenzyme A to the 'Ser-36' of acyl-carrier-protein.

Reactions it takes part in
holo-[acyl-carrier-protein] synthase 1 => Holo-[acyl-carrier-protein] synthase